MNXR200609: UDP-2,3-diacylglucosamine diphosphatase

Reaction: UMP + lipid X (H. pylori) + 2 H(+) = UDP-2-N-[(3R)-3-hydroxyoctadecanoyl]-3-O-[(3R)-3-hydroxyhexadecanoyl]-alpha-D-glucosamine + H2O
Mass and charge balanced.
EC numbers: 3.6.1.54 (UDP-2,3-diacylglucosamine diphosphatase)

The same reaction in each source database:
- MetaCyc RXN2DNV-1: UDP-2-N-[(3R)-3-hydroxyoctadecanoyl]-3-O-[(3R)-3-hydroxyhexadecanoyl]-alpha-D-glucosamine + H2O => lipid X (H. pylori) + UMP + 2 H+
